MNXR106741: N-(D-1-carboxyethyl)-beta-alanine:NAD+ oxidoreductase (beta-alanine-forming)

Reaction: NADH + beta-alanine + H(+) + pyruvate = (R)-beta-alanopine + NAD(+) + H2O
Mass and charge balanced.
Compounds:
- NADH (MNXM10; chebi:57945), C21H27N7O14P2, charge -2, SMILES NC(=O)C1=CN([C@@H]2O[C@H](COP(=O)([O-])OP(=O)([O-])OC[C@H]3O[C@@H](N4C=NC5=C4N=CN=C5N)[C@H](O)[C@@H]3O)[C@@H](O)[C@H]2O)C=CC1
- beta-alanine (MNXM144; chebi:57966), C3H7NO2, charge 0, SMILES [NH3+]CCC(=O)[O-]
- H(+) (MNXM1; mnx:PROTON), H, charge 1, SMILES [H+]
- pyruvate (MNXM23; chebi:15361), C3H3O3, charge -1, SMILES CC(=O)C(=O)[O-]
- (R)-beta-alanopine (MNXM733944; chebi:58825), C6H10NO4, charge -1, SMILES C[C@@H]([NH2+]CCC(=O)[O-])C(=O)[O-]
- NAD(+) (MNXM8; chebi:57540), C21H26N7O14P2, charge -1, SMILES NC(=O)C1=CC=C[N+]([C@@H]2O[C@H](COP(=O)([O-])OP(=O)([O-])OC[C@H]3O[C@@H](N4C=NC5=C4N=CN=C5N)[C@H](O)[C@@H]3O)[C@@H](O)[C@H]2O)=C1
- H2O (WATER; mnx:WATER), H2O, charge 0, SMILES [H]O[H]
EC numbers: 1.5.1.26 (beta-alanopine dehydrogenase)

The same reaction in each source database:
- KEGG R00906 (N-(D-1-carboxyethyl)-beta-alanine:NAD+ oxidoreductase (beta-alanine-forming)): beta-Alanopine + NAD+ + H2O <=> beta-Alanine + Pyruvate + NADH + H+
- MetaCyc BETA-ALANOPINE-DEHYDROGENASE-RXN: H2O + NAD+ + beta-alanopine <= NADH + pyruvate + beta-alanine + H+
- Rhea 21684: (R)-beta-alanopine + NAD(+) + H2O = beta-alanine + pyruvate + NADH + H(+)
- ModelSEED rxn00655 (N-(D-1-carboxyethyl)-beta-alanine:NAD+ oxidoreductase (beta-alanine-forming); (beta-alanine-forming); N-(D-1-carboxyethyl)-beta-alanine:NAD+ oxidoreductase; R00906; beta-alanopine dehydrogenase): H2O + NAD + beta-Alanopine = NADH + Pyruvate + H+ + beta-Alanine
